Organism: Homo sapiens

Regulation collected from pathway and interaction resources:
1. E2F4 (Transcription factor E2F4) regulates transcription of [this gene product] [HTRIdb; PMID 17531812]

Intercellular roles and location: cell surface, plasma membrane, receptor, transmembrane

Target: OR9Q1
Identifier: Q8NGQ5
Protein name: Olfactory receptor 9Q1